Curated chemical-gene interactions, Comparative Toxicogenomics Database
Organism: Homo sapiens

The compound results in decreased activity of protein:
- MGST1 (PMID 19038239)

Compound: glutathione sulfinamide (MeSH C510946)
